Pathway: D-alanine biosynthesis
Organism: Mycobacterium tuberculosis (strain CDC 1551 / Oshkosh)

Class: Amino-acid biosynthesis

Sub-pathway: D-alanine from L-alanine
Step 1 of 1: Alanine racemase, gene alr (MT3532), UniProt P9WQA8, EC 5.1.1.1
  L-alanine = D-alanine [RHEA:20249]
  Cofactors: pyridoxal 5'-phosphate
  Evidence for the pathway: by sequence model
